Organism: Methylotuvimicrobium buryatense (Methylomicrobium buryatense)

Member: Lanthanide-dependent methanol dehydrogenase XoxF, gene xoxF, UniProt A0A3F2YLY8, EC 1.1.2.10
  2 Fe(III)-[cytochrome cL] + methanol => 2 Fe(II)-[cytochrome cL] + formaldehyde + 2 H(+) [RHEA:51008] PMID:30132076
  Cofactors: La(3+), pyrroloquinoline quinone
  Location: Periplasm
  Evidence for the pathway: experimental (PMID:26858104)

Pathway: methanol degradation (one-carbon metabolism) in Methylotuvimicrobium buryatense (Methylomicrobium buryatense).
